Increase, Oocyte apoptosis leads to Decrease, Oogenesis
Key event relationship 2104, AOP-Wiki
Upstream event: Increase, Oocyte apoptosis
Downstream event: Decrease, Oogenesis

Part of:
- Deposition of energy leading to population decline via DNA strand breaks and oocyte apoptosis (AOP 238)
- Deposition of energy leading to population decline via DNA oxidation and oocyte apoptosis (AOP 311)
- DNA methyltransferase inhibition leading to population decline (1) (AOP 336)
- DNA methyltransferase inhibition leading to population decline (3) (AOP 338)
- Deposition of ionizing energy leads to population decline via impaired meiosis (AOP 396)